Caption: Signaling pathway of Kissr and possible interaction with Gnih in teleosts. The solid lines represent confirmed effects, whereas the dashed lines indicate very limited evidence or possible pathways and interactions that merit further investigation. Kiss, kisspeptin; Kissr, Kiss receptor; Gnih, gonadotropin-inhibitory hormone; Gnihr, Gnih receptor; Gαq, Gαs and Gαi, heterotrimeric G proteins; PLC, phospholipase C; IP3, inositol 1,4,5-trisphosphate; DAG, diacylglycerol; PKC, protein kinase C; ERK, extracellular signal-regulated kinase; AC, adenylyl cyclase; PKA, protein kinase A; Lh, luteinizing hormone; Fsh, follicle-stimulating hormone.
Paper: Overview and New Insights Into the Diversity, Evolution, Role, and Regulation of Kisspeptins and Their Receptors in Teleost Fish. Bin Wang, et al. Front Endocrinol (Lausanne). 2022;13:862614. PMC8982144, F3
Pathway figure: Overview and New Insights Into the Diversity, Evolution, Role, and Regulation of Kisspeptins and Their Receptors in Teleost Fish
